Serine degradation

Source: MetaCrop pathway diagram (crop plants)
Compartment: mitochondrion

Processes:
1. tetrahydrofolate + L-serine <=> L-glycine + H2O + 5,10-methylenetetra- hydrofolate
   catalysed by: glycine hydroxymethyltransferase (EC 2.1.2.1)
